RPP14 (ribonuclease P/MRP 14kDa subunit)
Signalling relations curated in SPIKE. Organism: Homo sapiens.

- Interacts with: RPP40 (Y2H) [PMID 17145710]; POP5 (IP) [PMID 16189514]; IGSF21 (Y2H) [PMID 16169070, 17145710]; POP4 (Y2H) [PMID 17145710]; RPP30 (Y2H) [PMID 17145710]; RPP25 (Y2H) [PMID 17145710]